Organism: Mus musculus

Ligands in cell-cell communication lists:
- Lamb3 (Laminin subunit beta-3): listed by Cain 2020, OmniPath ligrecextra, Skelly 2018; PMID 32196115
- Lamc2 (Laminin subunit gamma-2): listed by Cain 2020, Skelly 2018
- G5E874: listed by OmniPath ligrecextra; PMID 32196115

Receptor: Col17a1
Protein name: Collagen alpha-1(XVII) chain